Curated chemical-gene interactions, Comparative Toxicogenomics Database
Organism: Mus musculus

The compound results in decreased activity of protein:
- Npr1 (PMID 15939815)

Interactions in context:
- [the compound results in decreased activity of NPR1 protein] which results in increased localization of NFATC3 protein (PMID 15939815)

Compound: HS 142-1 (MeSH C072551)
